Complex: Interleukin-26 complex
Organism: Homo sapiens
Complex Portal accession: CPX-10317
Also called: AK155 complex
Assembly: Homodimer

Cationic homodimeric cytokine that binds to extracellular DNA released from damaged cells. Acts as a carrier molecule for translocation of IL26-DNA complexes into the cytoplasm triggering proinflammatory effects through the activation of inflammasomes and interferon genes via the STING pathway. May activate innate and adaptive lymphoid cells, myeloid cells and plasmacytoid dendritic cells (pDC) by allowing DNA to be internalized by pDC, leading to its activation via TLR9 (Q9NR96) or TLR3 (O15455). IL26 binds as a monomer to a conventional heterodimeric receptor (CPX-10316) to exert some potentially pathological effects in inflammatory disorders. IL26 is primarily secreted by pathogenic T helper 1 (Th1), Th17 and CD4+ cells. IL26 is considered to be a master regulator of inflammation but is also a catalyst for driving chronic inflammatory disorders. In addition to the proinflammatory effects it mediates, IL26 functions as a kinocidin or antimicrobial protein (AMP) with strong antimicrobial and bactericidal effects, particularly on Gram-positive bacteria through its capacity to form pores in bacterial membranes.

Properties: Comprised of six alpha-helices (A-F), IL26 is connected by loops and four cysteines, and has DNA-binding properties conferred by the positively charged residues in helices E,F and part of C.

Gene Ontology: extracellular region (GO:0005576); cytokine activity (GO:0005125); cell-cell signaling (GO:0007267); inflammatory response (GO:0006954); defense response to bacterium (GO:0042742); cytosol (GO:0005829)

Components:
IL26 (Interleukin-26, UniProt Q9NPH9), 2 copies

Evidence: biological system reconstruction evidence based on inference from background scientific knowledge used in manual assertion (ECO:0005547)
References: PMID 30809226, PMID 37391412, PMID 34733265, PMID 26168081